# Gonadotropin, chorionic (USP)
KEGG drug D06457
Also called: Human chorionic gonadotrophin (JP18); HCG (TN); A.P.L. (TN); Pregnyl (TN)

[Properties]
- Type: Peptide
- Sequence: (A chain) Ala Pro Asp Val Gln Asp Cys Pro Glu Cys Thr Leu Gln Glu Asn Pro Phe Phe Ser Gln Pro Gly Ala Pro Ile Leu Gln Cys Met Gly Cys Cys Phe Ser Arg Ala Tyr Pro Thr Pro Leu Arg Ser Lys Lys Thr Met Leu Val Gln Lys Asn Val Thr Ser Glu Ser Thr Cys Cys Val Ala Lys Ser Tyr Asn Arg Val Thr Val Met Gly Gly Phe Lys Val Glu Asn His Thr Ala Cys His Cys Ser Thr Cys Tyr Tyr His Lys Ser (B chain) Ser Lys Glu Pro Leu Arg Pro Arg Cys Arg Pro Ile Asn Ala Thr Leu Ala Val Glu Lys Glu Gly Cys Pro Val Cys Ile Thr Val Asn Thr Thr Ile Cys Ala Gly Tyr Cys Pro Thr Met Thr Arg Val Leu Gln Gly Val Leu Pro Ala Leu Pro Gln Val Val Cys Asn Tyr Arg Asp Val Arg Phe Glu Ser Ile Arg Leu Pro Gly Cys Pro Arg Gly Val Asn Pro Val Val Ser Tyr Ala Val Ala Leu Ser Cys Gln Cys Ala Leu Cys Arg Arg Ser Thr Thr Asp Cys Gly Gly Pro Lys Asp His Pro Leu Thr Cys Asp Asp Pro Arg Phe Gln Asp Ser Ser Ser Ser Lys Ala Pro Pro Pro Ser Leu Pro Ser Pro Ser Arg Leu Pro Gly Pro Ser Asp Thr Pro Ile Leu Pro Gln

[Efficacy]
- Ovulation inducing agent, Luteinizing hormone/choriogonadotropin receptor agonist, Follicle stimulating hormone receptor agonist

[Targets]
- LHCGR
- FSHR

[Pathways of the targets]
- Neuroactive ligand-receptor interaction (hsa04080)
- Ovarian steroidogenesis (hsa04913)

[Networks]
- KISS1-GnRH-LH/FSH-E2 signaling (nt06323)

[Interactions]
- Drug interaction

[Classification]
- Anatomical Therapeutic Chemical (ATC) classification > G GENITO URINARY SYSTEM AND SEX HORMONES > G03 SEX HORMONES AND MODULATORS OF THE GENITAL SYSTEM > G03G GONADOTROPINS AND OTHER OVULATION STIMULANTS > G03GA Gonadotropins > G03GA01 Chorionic gonadotrophin
- USP drug classification > Hormonal Agents, Stimulant/Replacement/Modifying (Pituitary) > Chorionic Gonadotropin
- USP drug classification > Infertility Agents > Chorionic Gonadotropin
- Therapeutic category of drugs in Japan > 2  Agents affecting individual organs > 24  Hormones > 241  Pituitary hormone preparations > 2413  Gonadotropic hormones
- Target-based classification of drugs > G Protein-coupled receptors > Rhodopsin family > Follicle stimulating hormone > FSHR
- Target-based classification of drugs > G Protein-coupled receptors > Rhodopsin family > Lutropin-choriogonadotropic hormone > LHCGR
- Drugs listed in the Japanese Pharmacopoeia > Chemicals

[Comment]
- Same as: C18185
- Therapeutic category: 2413
- ATC code: G03GA01
- Product: D06457<JP/US>

[Cross-references]
- CAS: 9002-61-3
- PubChem: 47208113
